EC 4.1.99.1: tryptophanase (BRENDA) (part 3 of 5)
Reaction: L-tryptophan + H2O = indole + pyruvate + NH3
Crystal structure in Escherichia coli: crystallized in the apo form by the hanging-drop vapour-diffusion method using polyethylene glycol 400 as a precipitant and magnesium chloride as an additive. The crystals belong to the orthorhombic space group F222, with unit-cell parameters a = 118.4 A, b = 120.1 A, c = 171.2 A. Contains a monomer in the asymmetric unit with a solvent content of 55%. Tryptophanase mutants W330F and Y74F are crystallized under the same conditions and the crystals diffracted to a resolution limit of 1.9 A [Kogan 2004]; apo-form of enzyme without bound pyridoxal 5-phosphate but with two bound sulfate ions, hanging drop vapor diffusion method [Ku 2006]; strong crystal contacts occur on the flat surface of the protein and that the size of crystal contact surface seems to correlate with the diffraction quality of the crystal. The tryptophanase structure, solved in its apo form, does not have covalent PLP bound in the active site, but two sulfate ions. The sulfate ions occupy the phosphoryl-binding site of PLP and the binding site of the alpha-carboxyl of the natural substrate tryptophan. One of the sulfate ions makes extensive interactions with both the transferase and PLP-binding domains of the protein and appears to be responsible for holding the enzyme in its closed conformation [Ku 2006]; apo-form of the enzyme, hanging drop vapor diffusion method [Tsesin 2007]; mutant enzymes Y74F and C298S, hanging drop vapor diffusion method, using 30% (w/v) PEG 400, 100 mM HEPES pH 7.5, 200 mM MgCl2, 5 mM 2-mercaptoethanol [Kogan 2009]; purified recombinant apo-enzyme in an open conformation, hanging drop vapour diffusion method with 25-30% PEG 4000, 30 mM ammonium sulfate, 20 mM 2-mercaptoethanol, 100 mM Tris-HCl, pH 9.0, X-ray diffraction structur determination and analysis at 2.8 A resolution [Rety 2015]; purified recombinant tryptophanase in holo- and semi-holoforms, hanging drop vapour diffusion method, mixing of 15-25 mg/ml protein in 50 mM sodium phosphate, pH 6.0, 5 mM 2-mercaptoethanol, and 0.5-2 mM pyridoxal 5'-phosphate in a ratio of 3:1 with precipitant solution containing 10-15% w/v ammonium sulfate, 25 mM potassium acetate, pH 5.4, and 3-10 mM2-mercaptoethanol, 2-7 days, X-ray diffraction structure determination and analysis at 2.9-3.2 A resolution, both crystal forms belong to the same space group P43212 but have slightly different unit-cell parameters, molecular replacement using the structure of apo Trpase, PDB ID 2oqx, as the search model [Kogan 2015]
Cloning in Escherichia coli: expressed in wine yeast strains Saccharomyces cerevisiae strains YHUM272a and VIN13, expression of enzyme results in a strong increase of passion fruit aroma in wine [Swiegers 2007]; gene tnaA [Hara 2013]; gene tnaA, chromosomal TnaA-sfGFP in Escherichia coli strain GL69 [Li 2013]; gene tnaA, expression in Escherichia coli stain BL21(DE3) [Du 2012]; gene tnaA, recombinant expression of wild-type and mutant enzymes in Escherichia coli strain BL21(DE3) [Phillips 2018]; gene tnaA, recombinant overexpression of the enzyme in Escherichia coli strain Rosetta (DE3) pLysS [Rety 2015]; recombinant enzyme overexpression in Escherichia coli strain SVS 370 [Kogan 2015]; recombinant enzyme expression in Escherichia coli strain JM101 [Do 2014]; gene tnaA, recombinant expression of wild-type and mutant enzymes in Escherichia coli strain GL619 Escherichia coli [Li 2015]
Purification in Escherichia coli: mutant enzyme H463F [Phillips 2005]; no added pyridoxal 5-phosphate during purification procedure resulting in the inactive apo-form of the enzyme [Ku 2006]; DEAE-Sephadex A-50 gel filtration or DEAE-Sepharose 4B column chromatography, and Sephacryl S-300 gel filtration [Kogan 2009]; hydrophobic interaction chromatography (Sepharose CL-aB) [Phillips 2011]; commercial product [Shimada 2011]; recombinant wild-type and mutant enzymes from Escherichia coli strain BL21(DE3) by protamine sulfate treatment, hydrophobic interaction chromatography, and gel filtration [Phillips 2018]; gene tnaA, recombinant enzyme from Escherichia coli strain Rosetta (DE3) pLysS by ammnoium sulfate fractionation, dialysis, anion exchange and hydrophobic interaction chromatography, followed by preparative gel filtration, and ultrafiltration [Rety 2015]; recombinant enzyme from Escherichia coli strain JM101 [Do 2014]
Renaturation in Escherichia coli: renaturation after exposure to 8 M urea [London 1974]
Application in Escherichia coli: medicine (transposon insertion in gene results in a strain unable to form biofilm on polystyrene and to adhere to human pneumocyte cells) [Di Martino 2002]; synthesis (production of L-tryptophan and related amino acids) [Ku 2006]; food industry (expression of enzyme in wine yeast results in a strong increase of passion fruit aroma in wine) [Swiegers 2007]; drug development (enzyme might serve as a target for antibiotics) [Tsesin 2007]; analysis (the metabolic enzyme tryptophanase (TPase) is the key component in an odor-based sensor system. The enzyme is able to convert an odorless substrate like S-methyl-L-cysteine or L-tryptophan into the odorous products methyl mercaptan or indole. For biosensor construction, TPase is biotinylated so that it can be coupled with a molecular recognition element, such as an antibody, to develop an ELISA-like assay. This method is used for the detection of an antibody present in nM concentrations by the human nose. TPase can also be combined with the enzyme pyridoxal kinase (PKase) for use in a coupled assay to detect adenosine 5'-triphosphate (ATP). When ATP is present in the low mM concentration range, the coupled enzymatic system generates an odor that is easily detectable by the human nose. Biotinylated TPase can be combined with various biotin-labeled molecular recognition elements, thereby enabling a broad range of applications for this odor-based reporting system) [Xu 2014]
Names used in Escherichia coli: L-tryptophan indole-lyase [Gubica 2008, Shimada 2011]; Tpase [Gubica 2008, Shimada 2009, Xu 2014]; Trpase [hang 2009, Kogan 2009, Kogan 2015]; tryptophan indole-lyase [hang 2009, Kogan 2009, Phillips 2011, Phillips 2012, Phillips 2018, Rety 2015, Kogan 2015, Do 2014]; TNase [Wigginton 2010, Scherzer 2009, Rety 2015]; TnaA [Chi 2009, Kuczynska-Wisnik 2010, Li 2013, Phillips 2018, Phillips 2014, Li 2015]; tryptophan-indole lyase [Scherzer 2009]; tryptophanase [Phillips 2011, Bhatt 2011, Shimada 2011]; TIL [Phillips 2012, Harris 2013, Phillips 2018, Do 2014, Phillips 2014]; tryptophan indole lyase [Harris 2013, Phillips 2014]; L-tryptophanase [Du 2012]
Organism in Escherichia coli: amount of tryptophanase is diminished in mutants DELTAdnaJ and DELTAdnaKdnaJ. DnaJ and DnaK molecular chaperones influence the amount of tryptophanase [Grudniak 2004]

Protein in Proteus vulgaris: studied in [Simard 1975a, Simard 1975b, Simard 1975c, Isupov 1998, Phillips 2002, Pioselli 2004, Kulikova 2006]; tnaA (P28796) [Phillips 2018, Faleev 2014, Phillips 2014]
Reaction and mechanism in Proteus vulgaris: L-tryptophan + H2O = indole + pyruvate + NH3 (mechanism) [Phillips 2002]; L-tryptophan + H2O = indole + pyruvate + NH3 (an active site base is essential for activity, and alpha-deuterated substrate exhibits modest primary isotope effects on kcat and kcat/Km, suggesting that substrate deprotonation is partially rate-limiting. Pre-steady state kinetics with enzyme TIL show rapid formation of external an aldimine intermediate, followed by deprotonation to give a quinonoid intermediate absorbing at about 500 nm. The mechanism of TIL requires both substrate strain and acid/base catalysis, and substrate strain is probably responsible for the very high substrate specificity of TIL. Acid-base catalysis mechanism of TIL, overview. The indole ring is preorganized into the active conformation before alpha-deprotonation occurs) [Phillips 2014]
Natural substrates and products in Proteus vulgaris: L-tryptophan + H2O -> indole + pyruvate + NH3 [Phillips 2018, Faleev 2014]; L-tryptophan + H2O -> indole + pyruvate + NH3 (very high substrate specificity of TIL) [Phillips 2014]
Substrates and products in Proteus vulgaris: L-Trp + H2O -> indole + pyruvate + NH4+ [Simard 1975a, Simard 1975b, Simard 1975c, Isupov 1998, Kulikova 2006]; S-(o-nitrophenyl)-L-cysteine -> ? [Pioselli 2004]; S-methyl-L-cysteine -> ? [Pioselli 2004]; beta-chloroalanine + H2O -> pyruvate + NH4+ + Cl- [Kulikova 2006]; L-Ser + H2O -> pyruvate + H2O [Kulikova 2006]; S-benzylcysteine + H2O -> pyruvate + NH4+ + phenylmethanethiol [Kulikova 2006]; S-ethyl-L-cysteine + H2O -> pyruvate + NH4+ + ethanethiol [Kulikova 2006]; S-methyl-L-Cys + H2O -> pyruvate + NH4+ + methanethiol [Kulikova 2006]; S-o-nitrophenyl-L-Cys + H2O -> o-nitrothiophenol + pyruvate + NH3 [Kulikova 2006]; S-(2-nitrophenyl)-L-cysteine + H2O -> 2-nitrobenzenethiolate + pyruvate + NH3 [Phillips 2018]; S-ethyl-L-cysteine + H2O -> ethanethiol + pyruvate + NH3 [Phillips 2018]; the enzyme is capable to catalyze alpha,beta-elimination reactions with a number of other amino acids, containing better leaving groups compared to L-tryptophan, e.g. S-ethyl-L-cysteine. For the wild-type enzyme the reactions with substrates are described by the same kinetic scheme where binding of holoenzyme with an amino acid, leading to reversible formation of an external aldimine, proceeds very fast, while following transformations, leading finally to reversible formation of a quinonoid intermediate proceed with measureable rates [Faleev 2014]; oxindolyl-L-alanine + H2O -> ? (OIA, transition state analogue, the reaction of enzyme TIL mutant Y72F with OIA is accompanied by the appearance of intense absorption at 509 nm which may be explained by the formation of a quinonoid intermediate, transformation of the external aldimine into the quinonoid intermediate implies the transfer of alpha-proton to the base-acceptor in the active site. Oxindolyl-L-alanine also inhibits the enzyme) [Faleev 2014]; S-ethyl-L-cysteine + H2O -> ethanethiol + pyruvate + NH3 (S-ethyl-L-cysteine represents a substrate with a better leaving group as compared to L-tryptophan) [Faleev 2014]
Cofactors in Proteus vulgaris: pyridoxal 5'-phosphate (enzyme contains 4 mol of pyridoxal 5'-phosphate per mol of enzyme at pH 6.8 and 3 mol of pyridoxal 5'-phosphate per mol of enzyme at pH 7.8 in K+ buffer) [Simard 1975b]; pyridoxal 5'-phosphate (dependent on) [Phillips 2018, Faleev 2014]; pyridoxal 5'-phosphate (dependent on, the active site residues involved in cofactor binding are highly conserved for enzyme TIL) [Phillips 2014]
Metals and ions in Proteus vulgaris: the enzyme requires a monovalent cation, either K+, NH4+, Rb+ or Cs+ for activity, with Na+ and Li+ giving little or no activity [Phillips 2014]
Activators (+) in Proteus vulgaris: 16 SH groups per mol of enzyme [Simard 1975a]
Inhibitors (-) in Proteus vulgaris: oxindolyl-L-alanine (OIA, a potent competitive inhibitor of the enzyme, transition-state analogue. The small enzyme domain rotates about 10° to close the active site, bringing His458 into position to donate a hydrogen bond to Asp133, which also accepts a hydrogen bond from the heterocyclic NH of the inhibitor. This brings Phe37 and Phe459 into van der Waals contact with the aromatic ring of OIA. Four subunits of the tetramer of the OIA complex, the complex is clearly in the quinonoid form, modeled L-tryptophan-PLP quinonoid complex with OIP, structure overview) [Phillips 2018]; oxindolyl-L-alanine (OIA, a transition state analogue, serves as substrate and inhibitor for enzyme mutant Y72F and wild-type enzyme) [Faleev 2014]; oxindolyl-L-alanine (an inhibitor which is an analogue of the proposed indolenine intermediate) [Phillips 2014]
Ki in Proteus vulgaris: 0.005 mM for oxindolyl-L-alanine (pH and temperature not specified in the publication) [Phillips 2018]
KM in Proteus vulgaris: 0.18 mM for S-(o-nitrophenyl)-L-cysteine (pH 8.0, 25°C) [Pioselli 2004]; 16 mM for S-methyl-L-cysteine (pH 8.0, 25°C) [Pioselli 2004]; 0.12 mM for L-Trp (pH 7.8, 37°C, mutant enzyme Y72F) [Kulikova 2006]; 0.15 mM for S-benzylcysteine (pH 7.8, 37°C, mutant enzyme Y72F) [Kulikova 2006]; 0.18 mM for S-methyl-L-Cys (pH 7.8, 37°C, mutant enzyme Y72F) [Kulikova 2006]; 0.18 mM for S-o-nitrophenyl-L-Cys (pH 7.8, 37°C, mutant enzyme Y72F) [Kulikova 2006]; 0.81 mM for S-ethyl-L-cysteine (pH 7.8, 37°C, mutant enzyme Y72F) [Kulikova 2006]; 4.64 mM for L-Ser (pH 7.8, 37°C, mutant enzyme Y72F) [Kulikova 2006]; 6.15 mM for beta-chloroalanine (pH 7.8, 37°C, mutant enzyme Y72F) [Kulikova 2006]; binding kinetics of enzyme mutant Y72F with substrates L-tryptophan, S-ethyl-L-cysteine, and oxindolyl-L-alanine, overview [Faleev 2014]
kcat in Proteus vulgaris: 0.00004 s-1 for Trp (pH 7.8, 37°C, mutant enzyme Y72F) [Kulikova 2006]; 0.00046 s-1 for S-benzylcysteine (pH 7.8, 37°C, mutant enzyme Y72F) [Kulikova 2006]; 0.0051 s-1 for S-methyl-L-Cys (pH 7.8, 37°C, mutant enzyme Y72F) [Kulikova 2006]; 0.0303 s-1 for L-Ser (pH 7.8, 37°C, mutant enzyme Y72F) [Kulikova 2006]; 0.035 s-1 for S-ethyl-L-cysteine (pH 7.8, 37°C, mutant enzyme Y72F) [Kulikova 2006]; 0.0932 s-1 for beta-chloroalanine (pH 7.8, 37°C, mutant enzyme Y72F) [Kulikova 2006]; 0.423 s-1 for S-o-nitrophenyl-L-Cys (pH 7.8, 37°C, mutant enzyme Y72F) [Kulikova 2006]
Function in Proteus vulgaris: evolution (residue Phe464 in Escherichia coli TIL is homologous to Phe459 in Proteus vulgaris TIL) [Phillips 2018]; the reaction intermediate quinonoid complex of pyridoxal 5'-phosphate with L-tryptophan is modeled, based on the structure with inhibitor oxindolyl-L-alanine, by replacement of the oxindole ring with indole, and then docked manually into the active site by overlaying the pyridoxal 5'-phosphate rings of OIP and the L-tryptophan-pyridoxal 5'-phosphate complex [Phillips 2018]; evolution (the carbon-carbon lyases, tryptophan indole lyase (TIL) and tyrosine phenol-lyase (TPL, EC 4.1.99.2) are bacterial enzymes which catalyze the reversible elimination of indole and phenol from L-tryptophan and L-tyrosine, respectively. These pyridoxal 5'-phosphate-dependent enzymes show high sequence homology (about 40% identity) and both form homotetrameric structures. Pre-steady state kinetics with TPL and TIL show rapid formation of external aldimine intermediates, followed by deprotonation to give quinonoid intermediates absorbing at about 500 nm. The active sites of TIL and TPL are highly conserved with the exceptions of these residues: Arg381(TPL)/Ile396 (TIL), Thr124 (TPL)/Asp137 (TIL), and Phe448 (TPL)/His463 (TIL). The conserved tyrosine, Tyr71 (TPL)/Tyr74 (TIL) is essential for elimination activity with both enzymes, and likely plays a role as a proton donor to the leaving group. A unique feature of TIL and TPL is another strictly conserved lysine immediately preceding the pyridoxal 5'-phosphate-binding lysine, and hydrogen bonded to a water molecule bound to the monovalent cation. The mechanisms of TPL and TIL require both substrate strain and acid/base catalysis, and substrate strain is probably responsible for the very high substrate specificity of TPL and TIL. Both enzymes require a monovalent cation, either K+, NH4+, Rb+ or Cs+ for activity, with Na+ and Li+ giving little or no activity. The active site residues involved in PLP binding are highly conserved for both TIL and TPL. Sequence comparisons) [Phillips 2014]; the conserved Phe459 in TPL locates within 3 A of the substrate aromatic ring in the closed conformation. Asp133 may be the residue that contacts the substrate [Phillips 2014]
Variants in Proteus vulgaris: Y72F (mutation leads to a decrease in activity for L-tryptophan by 50000fold and to a considerable rearrangement of the active site. This rearrangement leads to an increase of room around the alpha -C atom of any bound amino acid, such that covalent binding of alpha -methyl-substituted amino acids becomes possible (which cannot be realized in wild-type Trpase)) [Kulikova 2006]; Y72F (site-directed mutagenesis, the replacement leads to a drastic decrease in activity for L-tryptophan by 50000fold. On the other hand considerable activities are retained with respect to substrates bearing good leaving groups and to L-serine. Kinetics show a coexistence of induced fit and selected fit in the reaction mechanism of a mutant tryptophan indole lyase Y72F, analysis of interaction of the mutant tryptophan indole-lyase (TIL) from Proteus vulgaris Y72F with the transition state analogue, oxindolyl-L-alanine (OIA), with the natural substrate, L-tryptophan, and with a substrate S-ethyl-L-cysteine, overview. The change of Tyr 72 to Phe leads to a considerable increase in the enzyme affinity to OIA, and to a very strong decrease of kf and kr values) [Faleev 2014]; D133A (site-directed mutagenesis, inactive mutant) [Phillips 2014]; F448H (site-directed mutagenesis, the imidazole of F448H TPL forms a hydrogen bond to the substrate, consistent with the histidine being capable of hydrogen bonding to the substrate in TIL) [Phillips 2014]; H458A (site-directed mutagenesis, the almost inactive mutant shows 99% reduced activity compared to the wild-type enzyme) [Phillips 2014]
Subunits in Proteus vulgaris: tetramer (4 * 55000, SDS-PAGE) [Simard 1975c]; x * 54000, recombinant enzyme, SDS-PAGE [Phillips 2018]; tetramer [Phillips 2014]
Molecular weight in Proteus vulgaris: 55000 Da (4 * 55000, SDS-PAGE) [Simard 1975c]
pH optimum in Proteus vulgaris: 7.8 (assay at) [Faleev 2014]
Temperature optimum in Proteus vulgaris: 25 °C (assay at) [Faleev 2014]
Crystal structure in Proteus vulgaris: in complex with oxindolyl-L-alanine and with L-tryptophan and L-serine [Phillips 2002]; purified recombinant enzyme in complex with inhibitor oxindolyl-L-alanine (OIA), hanging-drop vapor diffusion method by mixing 15 mg/ml protein with an equal volume of reservoir solution consisting of 35 mM potassium phosphate, 0.05 M HEPES, pH 7.0, 0.3 M KCl, and 11% PEG 4000, at 20°C, the crystals are transferred to reservoir solution supplemented with 20% 1:1:1 ethylene glycol:DMSO:glycerol as cryosolvent, with or without 10 mM OIA, X-ray diffraction structure determination and analysis at 2.0-2.1 A resolution [Phillips 2018]; analysis of the enzyme tetramer with one pyridoxal 5'-phosphate bound to each monomer, crystal structure at 2.1 A resolution, PDB ID 1AX4 [Phillips 2014]
Cloning in Proteus vulgaris: gene tnaA, recombinant expression of the enzyme in Escherichia coli strain BL21(DE3) [Phillips 2018]
Purification in Proteus vulgaris: recombinant enzyme from Escherichia coli strain BL21(DE3) by protamine sulfate treatment, hydrophobic interaction chromatography, and gel filtration [Phillips 2018]
Application in Proteus vulgaris: biotechnology (encapsulation of enzyme in wet nanoporous silica gels to selectively stabilize tertiary and quarternary protein conformations and to develop bioreactors and biosensors) [Pioselli 2004]
Names used in Proteus vulgaris: Trpase [Kulikova 2006]; TIL [Phillips 2018, Faleev 2014, Phillips 2014]; TnaA [Phillips 2018, Phillips 2014]; tryptophan indole-lyase [Phillips 2018]; tryptophan indole lyase [Faleev 2014, Phillips 2014]

Protein in Providencia rettgeri: studied in [Snell 1975, Yoshida 1975, Yoshida 1974a, Yoshida 1974b]; AJ2770 [Yoshida 1974c]
Natural substrates and products in Providencia rettgeri: inducible enzyme [Yoshida 1975]
Substrates and products in Providencia rettgeri: Cys + H2O -> ? [Snell 1975]; L-Trp + H2O -> indole + pyruvate + NH4+ [Snell 1975, Yoshida 1975, Yoshida 1974a, Yoshida 1974b, Yoshida 1974c]; S-methyl-L-Cys + H2O -> ? [Snell 1975, Yoshida 1974c]; Ser + H2O -> ? [Snell 1975]; 5-hydroxy-L-Trp + H2O -> ? (14.3% of the activity with L-Trp) [Yoshida 1974a]; 5-methyl-L-Trp + H2O -> ? (21.1% of the activity with L-Trp) [Yoshida 1974a]; Cys + H2O -> ? (36.4% of the activity with L-Trp) [Yoshida 1974a]; Cys + H2O -> ? (L-Cys) [Yoshida 1974a, Yoshida 1974c]; S-methyl-L-Cys + H2O -> ? (31.2% of the activity with L-Trp) [Yoshida 1974a]; Ser + H2O -> ? (4.6% of the activity with L-Trp) [Yoshida 1974a]; 5-hydroxyindole + L-Cys -> 5-hydroxy-L-Trp + ? [Yoshida 1974c]; 5-hydroxyindole + S-methyl-L-Cys -> 5-hydroxy-L-Trp + ? [Yoshida 1974c]; 5-methylindole + L-Cys -> 5-methyl-L-Trp + ? [Yoshida 1974c]; 5-methylindole + S-methyl-L-Cys -> 5-methyl-L-Trp + ? [Yoshida 1974c]; indole + L-Cys -> L-Trp + ? (beta-replacement reaction) [Yoshida 1974c]; indole + pyruvate + NH4+ -> L-Trp + H2O [Yoshida 1974c]; indole + S-methyl-L-Cys -> L-Trp + ? (beta-replacement reaction) [Yoshida 1974c]
Cofactors in Providencia rettgeri: pyridoxal 5'-phosphate (one enzyme molecule contains 4 pyridoxal 5'-phosphate combining sites) [Snell 1975]; pyridoxal 5'-phosphate (contains 4 mol of pyridoxal 5'-phosphate per mol of enzyme) [Yoshida 1975, Yoshida 1974b]; pyridoxal 5'-phosphate (dependent on) [Yoshida 1974a, Yoshida 1974b, Yoshida 1974c]
Metals and ions in Providencia rettgeri: K+ (K+ or NH4+ required) [Yoshida 1974b]; NH4+ (K+ or NH4+ required) [Yoshida 1974b]
Inhibitors (-) in Providencia rettgeri: Phe [Snell 1975]; guanidine hydrochloride [Yoshida 1975]; SDS [Yoshida 1975]; Ala (D-Ala; L-Ala) [Yoshida 1974a, Yoshida 1974c]; indole [Yoshida 1974a, Yoshida 1974c]; Phe (L-Phe) [Yoshida 1974a, Yoshida 1974c]; Ala (L-Ala) [Yoshida 1974b]
KM in Providencia rettgeri: 0.26 mM for L-Trp [Snell 1975, Yoshida 1975, Yoshida 1974a, Yoshida 1974c]; 1 mM for L-Cys (alpha,beta-elimination) [Yoshida 1974a, Yoshida 1974c]; 5 mM for S-methyl-L-Cys (alpha,beta-elimination) [Yoshida 1974a, Yoshida 1974c]; 0.00181 mM for L-Trp [Yoshida 1974b]; 1.8 mM for 5-methyl-L-Trp (alpha,beta-elimination) [Yoshida 1974c]; 2.7 mM for 5-hydroxy-L-Trp (alpha,beta-elimination) [Yoshida 1974c]; 2.8 mM for L-Cys (beta-replacement reaction) [Yoshida 1974c]; 3.1 mM for S-methyl-L-Cys (beta-replacement reaction) [Yoshida 1974c]; 4 mM for indole (beta-replacement reaction) [Yoshida 1974c]; 4.1 mM for indole (reverse of alpha,beta-elimination) [Yoshida 1974c]; 10 mM for pyruvate (cosubstrate indole, alpha,beta-addition) [Yoshida 1974c]
Specific activity in Providencia rettgeri: 9.01 µmol/min/mg [Yoshida 1975]; 2.39 µmol/min/mg [Yoshida 1974a]
Subunits in Providencia rettgeri: tetramer [Snell 1975]; tetramer (4 * 55000, SDS-PAGE) [Yoshida 1975]
Molecular weight in Providencia rettgeri: 55000 Da (4 * 55000, SDS-PAGE) [Yoshida 1975]; 222000 Da (ultracentrifugation and sedimentation measurement) [Yoshida 1975]; 210000 Da (calculation from sedimentation and diffusion measurement) [Yoshida 1974a]
pH optimum in Providencia rettgeri: 8-9 [Snell 1975]; 9 [Yoshida 1974a]; 8.5-9.5 (synthesis of L-Trp from indole and L-Cys or S-methyl-L-Cys) [Yoshida 1974c]; 9 (synthesis of L-Trp from indole, NH4+ and pyruvate) [Yoshida 1974c]
pH range in Providencia rettgeri: 7-9.8 (pH 7: about 45% of maximal activity, pH 9.8: about 90% of maximal activity) [Yoshida 1974a]
Storage in Providencia rettgeri: 5°C, stored as a suspension in 0.1 M potassium phosphate buffer, pH 8.0, containing 20% v/v glycerol, 0.1 mM pyridoxal 5'-phosphate, 10 mM mercaptoethanol and 60% saturated ammonium sulfate, stable for more than 5 months [Yoshida 1975]

References:
[Snell 1975] Snell, E.E. Tryptophanase: structure, catalytic activities, and mechanism of action (1975), Adv. Enzymol. Relat. Areas Mol. Biol., 42, 287-333.
[Simard 1975a] Simard, C.; Mardini, A.; Bordeleau, L.M. Differentiation of tryptophanases of five species of Enterobacteriaceae by sulfhydryl groups (1975), Can. J. Microbiol., 21, 841-845.
[Simard 1975b] Simard, C.; Mardini, A.; Bordeleau, L.M. The effect of pyridoxal phosphate on the tryptophanases of five species of Enterobacteriaceae (1975), Can. J. Microbiol., 21, 834-840.
[Simard 1975c] Simard, C.; Mardini, A.; Bordeleau, L.M. Physical and chemical properties of tryptophenases of five species of Enterobacteriaceae (1975), Can. J. Microbiol., 21, 828-833.
[Yoshida 1975] Yoshida, H.; Kumagai, H.; Yamada, H.; Matsubara, H. The tryptophanase from Proteus rettgeri, improved purification and properties of crystalline holotryptophanase (1975), Biochim. Biophys. Acta, 391, 494-503.
[Yoshida 1974a] Yoshida, H.; Utagawa, T.; Kumagai, H.; Yamada, H. Purification, crystallization and properties of tryptophanase from Proteus rettgeri (1974), Agric. Biol. Chem., 38, 2065-2072.
[Yoshida 1974b] Yoshida, H.; Kumagai, H.; Yamada, H. Cofactor requirement of tryptophanase from Proteus rettgeri (1974), Agric. Biol. Chem., 38, 2073-2079.
[London 1974] London, J.; Skrzynia, C.; Goldberg, M.E. Renaturation of Escherichia coli tryptophanase after exposure to 8 M urea. Evidence for the existence of nucleation centers (1974), Eur. J. Biochem., 47, 409-415.
[Yoshida 1974c] Yoshida, H.; Kumagai, H.; Yamada, H. Catalytic properties of tryptophanase from Proteus rettgeri (1974), Agric. Biol. Chem., 38, 463-464.
[Isupov 1998] Isupov, M.N.; Antson, A.A.; Dodson, E.J.; Dodson, G.G.; Dementieva, I.S.; Zakomirdina, L.N.; Wilson, K.S.; Dauter, Z.; Lebedev, A.A.; Harutyunyan, E.M. Crystal structure of tryptophanase (1998), J. Mol. Biol., 276, 603-623.
[Di Martino 2002] Di Martino, P.; Merieau, A.; Phillips, R.; Orange, N.; Hulen, C. Isolation of an Escherichia coil strain mutant unable to form biofilm on polystyrene and to adhere to human pneumocyte cells: involvement of tryptophanase (2002), Can. J. Microbiol., 48, 132-137.
[Phillips 2002] Phillips, R.S.; Demidkina, T.V.; Zakomirdina, L.N.; Bruno, S.; Ronda, L.; Mozzarelli, A. Crystals of tryptophan indole-lyase and tyrosine phenol-lyase form stable quinonoid complexes (2002), J. Biol. Chem., 277, 21592-21597.
[Pioselli 2004] Pioselli, B.; Bettati, S.; Demidkina, T.V.; Zakomirdina, L.N.; Phillips, R.S.; Mozzarelli, A. Tyrosine phenol-lyase and tryptophan indole-lyase encapsulated in wet nanoporous silica gels: Selective stabilization of tertiary conformations (2004), Protein Sci., 13, 913-924.
[Kogan 2004] Kogan, A.; Gdalevsky, G.Y.; Cohen-Luria, R.; Parola, A.H.; Goldgur, Y. Crystallization and preliminary X-ray analysis of the apo form of Escherichia coli tryptophanase (2004), Acta Crystallogr. Sect. D, 60, 2073-2075.
[Phillips 2005] Phillips, R.S.; Holtermann, G. Differential effects of temperature and hydrostatic pressure on the formation of quinonoid intermediates from L-Trp and L-Met by H463F mutant Escherichia coli tryptophan indole-lyase (2005), Biochemistry, 44, 14289-14297.
[Kulikova 2006] Kulikova, V.V.; Zakomirdina, L.N.; Dementieva, I.S.; Phillips, R.S.; Gollnick, P.D.; Demidkina, T.V.; Faleev, N.G. Tryptophanase from Proteus vulgaris: The conformational rearrangement in the active site, induced by the mutation of tyrosine 72 to phenylalanine, and its mechanistic consequences (2006), Biochim. Biophys. Acta, 1764, 750-757.
[Grudniak 2004] Grudniak, A.M.; Nowicka-Sans, B.; Maciag, M.; Wolska, K.I. Influence of Escherichia coli DnaK and DnaJ molecular chaperones on tryptophanase (TnaA) amount and GreA, GreB stability (2004), FEMS Microbiol. Rev., 49, 507-512.
[Ku 2006] Ku, S.Y.; Yip, P.; Howell, P.L. Structure of Escherichia coli tryptophanase (2006), Acta Crystallogr. Sect. D, 62, 814-823.
[Swiegers 2007] Swiegers, J.H.; Capone, D.L.; Pardon, K.H.; Elsey, G.M.; Sefton, M.A.; Francis, I.L.; Pretorius, I.S. Engineering volatile thiol release in Saccharomyces cerevisiae for improved wine aroma (2007), Yeast, 24, 561-574.
[Tsesin 2007] Tsesin, N.; Kogan, A.; Gdalevsky, G.Y.; Himanen, J.P.; Cohen-Luria, R.; Parola, A.H.; Goldgur, Y.; Almog, O. The structure of apo tryptophanase from Escherichia coli reveals a wide-open conformation (2007), Acta Crystallogr. Sect. D, D63, 969-974.
[Gubica 2008] Gubica, T.; Winnicka, E.; Temeriusz, A.; Kanska, M. The influence of selected O-alkyl derivatives of cyclodextrins on the enzymatic decomposition of l-tryptophan by l-tryptophan indole-lyase (2008), Carbohydr. Res., 344, 304-130.
[hang 2009] hang, Y.; Hong, G. Evidences of Hfq associates with tryptophanase and affects extracellular indole levels (2009), Acta Biochim. Biophys. Sin., 41, 709-717.
[Kogan 2009] Kogan, A.; Gdalevsky, G.Y.; Cohen-Luria, R.; Goldgur, Y.; Phillips, R.S.; Parola, A.H.; Almog, O. Conformational changes and loose packing promote E. coli tryptophanase cold lability (2009), BMC Struct. Biol., 9, 65.
[Wigginton 2010] Wigginton, N.S.; Titta, A.; Piccapietra, F.; Dobias, J.; Nesatyy, V.J.; Suter, M.J.; Bernier-Latmani, R. Binding of silver nanoparticles to bacterial proteins depends on surface modifications and inhibits enzymatic activity (2010), Environ. Sci. Technol., 44, 2163-2168.
[Shimada 2009] Shimada, A.; Ozaki, H.; Saito, T.; Noriko, F. Tryptophanase-catalyzed L-tryptophan synthesis from D-serine in the presence of diammonium hydrogen phosphate (2009), Int. J. Mol. Sci., 10, 2578-2590.
[Chi 2009] Chi, F.; Wang, Y.; Gallaher, T.K.; Wu, C.H.; Jong, A.; Huang, S.H. Identification of IbeR as a stationary-phase regulator in meningitic Escherichia coli K1 that carries a loss-of-function mutation in rpoS (2009), J. Biomed. Biotechnol., 2009, 520283.
[Scherzer 2009] Scherzer, R.; Gdalevsky, G.; Goldgur, Y.; Cohen-Luria, R.; Bittner, S.; Parola, A. New tryptophanase inhibitors: Towards prevention of bacterial biofilm formation (2009), J. Enzyme Inhib. Med. Chem., 24, 350-355.
[Kuczynska-Wisnik 2010] Kuczynska-Wisnik, D.; Matuszewska, E.; Laskowska, E. Escherichia coli heat-shock proteins IbpA and IbpB affect biofilm formation by influencing the level of extracellular indole (2010), Microbiology, 156, 148-157.
[Phillips 2011] Phillips, R.S.; Ghaffari, R.; Dinh, P.; Lima, S.; Bartlett, D. Properties of tryptophan indole-lyase from a piezophilic bacterium, Photobacterium profundum SS9 (2011), Arch. Biochem. Biophys., 506, 35-41.
[Bhatt 2011] Bhatt, S.; Anyanful, A.; Kalman, D. CsrA and TnaB coregulate tryptophanase activity to promote exotoxin-induced killing of Caenorhabditis elegans by enteropathogenic Escherichia coli (2011), J. Bacteriol., 193, 4516-4522.
[Shimada 2011] Shimada, A.; Ozaki, H.; Saito, T.; Fujii, N. Reaction pathway of tryptophanase-catalyzed L-tryptophan synthesis from D-serine (2011), J. Chromatogr. B, 879, 3289-3295.
[Hara 2013] Hara, R.; Kino, K. Enhanced synthesis of 5-hydroxy-L-tryptophan through tetrahydropterin regeneration (2013), AMB Express, 3, 70.
[Phillips 2012] Phillips, R.S.; Kalu, U.; Hay, S. Evidence of preorganization in quinonoid intermediate formation from L-Trp in H463F mutant Escherichia coli tryptophan indole-lyase from effects of pressure and pH (2012), Biochemistry, 51, 6527-6533.
[Harris 2013] Harris, A.P.; Phillips, R.S. Benzimidazole analogs of (L)-tryptophan are substrates and inhibitors of tryptophan indole lyase from Escherichia coli (2013), FEBS J., 280, 1807-1817.
[Li 2013] Li, G.; Young, K.D. Indole production by the tryptophanase TnaA in Escherichia coli is determined by the amount of exogenous tryptophan (2013), Microbiology, 159, 402-410.
[Du 2012] Du, J.; Duan, J.J.; Zhang, Q.; Hou, J.; Bai, F.; Chen, N.; Bai, G. Enzymatic synthesis of L-tryptophan from D,L-2-amino-delta2-thiazoline-4-carboxylic acid and indole by Pseudomonas sp. TS1138 L-2-amino-delta2-thiazoline-4-carboxylic acid hydrolase, S-carbamyl-L-cysteine amidohydrolase, and Escherichia coli L-tryptophanase (2012), Prikl. Biokhim. Mikrobiol., 48, 183-190.
[Phillips 2018] Phillips, R.S.; Buisman, A.A.; Choi, S.; Hussaini, A.; Wood, Z.A. The crystal structure of Proteus vulgaris tryptophan indole-lyase complexed with oxindolyl-L-alanine implications for the reaction mechanism (2018), Acta Crystallogr. Sect. D, 74, 748-759 .
[Rety 2015] Rety, S.; Deschamps, P.; Leulliot, N. Structure of Escherichia coli tryptophanase purified from an alkaline-stressed bacterial culture (2015), Acta Crystallogr. Sect. F, 71, 1378-1383 .
[Kogan 2015] Kogan, A.; Raznov, L.; Gdalevsky, G.; Cohen-Luria, R.; Almog, O.; Parola, A.; Goldgur, Y. Structures of Escherichia coli tryptophanase in holo and semi-holo forms (2015), Acta Crystallogr. Sect. F, 71, 286-290 .
[Xu 2014] Xu, Y.; Zhang, Z.; Ali, M.M.; Sauder, J.; Deng, X.; Giang, K.; Aguirre, S.D.; Pelton, R.; Li, Y.; Filipe, C.D. Turning tryptophanase into odor-generating biosensors (2014), Angew. Chem. Int. Ed. Engl., 53, 2620-2622 .
[Do 2014] Do, Q.T.; Nguyen, G.T.; Celis, V.; Phillips, R.S. Inhibition of Escherichia coli tryptophan indole-lyase by tryptophan homologues (2014), Arch. Biochem. Biophys., 560, 20-26 .
[Faleev 2014] Faleev, N.G.; Zakomirdina, L.N.; Vorobev, M.M.; Tsvetikova, M.A.; Gogoleva, O.I.; Demidkina, T.V.; Phillips, R.S. A straightforward kinetic evidence for coexistence of induced fit and selected fit in the reaction mechanism of a mutant tryptophan indole lyase Y72F from Proteus vulgaris (2014), Biochim. Biophys. Acta, 1844, 1860-1867 .
[Phillips 2014] Phillips, R.S.; Demidkina, T.V.; Faleev, N.G. The role of substrate strain in the mechanism of the carbon-carbon lyases (2014), Bioorg. Chem., 57, 198-205 .
[Li 2015] Li, G.; Young, K.D. A new suite of tnaA mutants suggests that Escherichia coli tryptophanase is regulated by intracellular sequestration and by occlusion of its active site (2015), BMC Microbiol., 15, 14 .